Automatic matches of the figure's words to Homo sapiens gene names (unchecked): INSR, HK2, TIGAR

Caption: The degradation of p53 induced by E6 variants of human papillomavirus (HPV) 16 favors metabolic reprogramming. Variants of the European (E), African 2a (Afr2a), and Asian American (AA) sublineages decrease p53 levels through interaction with E6AP, increasing p53 degradation (red arrows), and avoiding transcriptional repression. p53 inhibits glycolysis by repressing transcription of the monocarboxylate transporter 1 (MCT1), the glucose transporters GLUT1 and GLUT4, the enzymes hexokinase 2 (HK2), phosphoglycerate mutase (PGM), pyruvate kinase 2 (PKM2), and TP53 induced glycolysis regulatory phosphatase (TIGAR). TIGAR decreases the activity of the enzyme phosphofructokinase 1 (PFK1) to target fructose-6-phosphate to the pentose phosphate (PPP) pathway. Insulin receptor (INSR) favors the translocation of GLUT4 to the membrane. Therefore, the absence of p53 due to its degradation by the effect of the variants of the E, Afr2a, and AA sublineages promotes glycolysis by activating the expression of the transporters GLUT1, GLUT4, MCT1, and the enzymes of the glycolytic pathway HK2, PGM, PKM2. Additionally, it targets fructose-6-phosphate to the PPP pathway via TIGAR for nucleotide synthesis.
Paper: Metabolic Reprogramming in Cancer: Role of HPV 16 Variants. Adán Arizmendi-Izazaga, et al. Pathogens. 2021 Mar;10(3):347. PMC7999907, F1
Pathway figure: Degradation of p53 induced by E6 variants of human papillomavirus (HPV) 16 favors metabolic reprogramming
